Pathway: methylglyoxal degradation
Organism: Shigella dysenteriae serotype 1 (strain Sd197)

Class: Secondary metabolite metabolism

Sub-pathway: (R)-lactate from methylglyoxal
Step 2 of 2: Hydroxyacylglutathione hydrolase, gene gloB (SDY_0231), UniProt Q32JQ1, EC 3.1.2.6
  an S-(2-hydroxyacyl)glutathione + H2O = a 2-hydroxy carboxylate + glutathione + H(+) [RHEA:21864]
  Cofactors: Zn(2+)
  Function: Thiolesterase that catalyzes the hydrolysis of S-D-lactoyl-glutathione to form glutathione and D-lactic acid.
  Evidence for the pathway: by sequence model
